Mannose
Salmo salar, Comparative Toxicogenomics Database, MeSH D008358

Effects on cell and tissue processes:
- [Dichlorodiphenyl Dichloroethylene affects cellular carbohydrate metabolic process] which results in decreased abundance of Mannose, in Hepatocytes, Cells, Cultured (PMID 29148584)
